RHEA:85863: N(6)-{(R)-S(8)-glycoloyldihydrolipoyl}-L-lysyl-[lipoyl-carrier protein] + holo-[ACP] = glycoloyl-[ACP] + N(6)-[(R)-dihydrolipoyl]-L-lysyl-[lipoyl-carrier protein]

Left side:
- N(6)-{(R)-S(8)-glycoloyldihydrolipoyl}-L-lysyl-[lipoyl-carrier protein]: GENERIC:20674; reactive part N(8)-[(R)-S(8)-(glycoloyl)dihydrolipoyl]-L-lysine residue (CHEBI:234580)
- holo-[ACP]: GENERIC:9685; reactive part O-(pantetheine-4'-phosphoryl)-L-serine residue (CHEBI:64479)
Right side:
- glycoloyl-[ACP]: GENERIC:20668; reactive part O-(S-glycolylpantetheine-4'-phosphoryl)-L-serine residue (CHEBI:234475)
- N(6)-[(R)-dihydrolipoyl]-L-lysyl-[lipoyl-carrier protein]: GENERIC:16355; reactive part N(6)-[(R)-dihydrolipoyl]-L-lysine residue (CHEBI:83100)
Reaction SMILES (left to right): *N[C@@H](CCCCNC(=O)CCCC[C@@H](S)CCSC(=O)CO)C(*)=O.*N[C@@H](COP(=O)([O-])OCC(C)(C)[C@@H](O)C(=O)NCCC(=O)NCCS)C(*)=O>>*N[C@@H](COP(=O)([O-])OCC(C)(C)[C@@H](O)C(=O)NCCC(=O)NCCSC(=O)CO)C(*)=O.*N[C@@H](CCCCNC(=O)CCCC[C@@H](S)CCS)C(*)=O
Status: approved, chemically balanced.
Cross-references: MetaCyc RXN-24605; KEGG R13514
Comment: RHEA:85863 part of RHEA:85527

Literature: PMID:22586110
